Interactions and regulatory mechanisms between the cGAS-STING pathway and other components within the TIME
Demystifying the cGAS-STING pathway: precision regulation in the tumor immune microenvironment. Qingyang Wang, et al. Mol Cancer. 2025;24(NA). PMC12160120, F6

Interactions and regulatory mechanisms between the cGAS-STING pathway and other components within the TIME. The interaction between the cGAS-STING pathway and IL-6 forms an immunosuppressive network: STING activation promotes IL-6 expression via the NF-κB-STAT3 axis. IL-6 subsequently enhances tumor cell survival, PD-L1 upregulation, and therapeutic resistance, while concurrently inhibiting the anti-tumor effects mediated by the IRF3/IFN-β pathway, thus acting as an “immune brake”. Furthermore, cGAS-STING signaling, mediated by IFN-I, regulates the spatiotemporal expression of CXCL9/10, reshaping the immune microenvironment to enhance T cell infiltration and effector functions. Targeted interventions within this network (such as combining STING agonists with IL-6 inhibitors or PD-1 blockade) can overcome immunosuppression and synergistically enhance anti-tumor efficacy. The diagram integrates key nodes, including costimulatory factors and immune checkpoints, illustrating the translational significance of IL-6 and IFN-I functioning respectively as bidirectional switches for “immune suppression” and “immune activation”

Possible Homo sapiens genes, matched automatically to the figure's text: TBK1, IRF3, STAT1, NDUFA13, STAT3, CXCL9, CXCL10
